Organism: Rattus norvegicus
Source: CORUM 5.0

Subunits:
- Erp29
- Grp94
- Hspa5
- Padi2
- Tg

Complex: Thyroglobulin folding complex (Tg, Hspa5, Pdi, Erp29, Grp94)